A biochemical reaction

Equation
Raffinose + H2O <=> D-Galactose + Sucrose

Compounds
H2O (C00001, H2O)
Sucrose (C00089, C12H22O11)
D-Galactose (C00124, C6H12O6)
Raffinose (C00492, C18H32O16)

Substrate-product pairs
Sucrose / Raffinose (RC00059)
D-Galactose / Raffinose (RC00451)

Pathways
Galactose metabolism (map00052)
Metabolic pathways (map01100)

Name of this reaction: raffinose galactohydrolase
KEGG reaction R01103

Enzymes
alpha-galactosidase (EC 3.2.1.22)

Orthologs
alpha-galactosidase (GLA, K01189): human GLA
alpha-galactosidase (melA, K07406): E. coli melA
alpha-galactosidase (galA, rafA, K07407): Arabidopsis AT3G56310, AGAL2, AGAL1

Comment
Same as: R06070

Cross-references
RHEA: 70278
